# Devextinetug (USAN/INN)
KEGG drug D12732

Properties:
Formula: C6420H9806N1672O2002S50
Exact mass: 143956.2946
Mol weight: 144045.89
Type: Peptide Monoclonal antibody
Sequence: (Heavy chain) EIQLQQSGPE LGKPGASVKV SCRASGFSFA DYYIYWVKQS HGKSLELIGY IDPFNGGDTY NQIFKGKATL TVDKSSSTAF MYLNSLTSED SAVYYCAAFR NPSFDFWGQG TTLTVSSAST KGPSVFPLAP CSRSTSESTA ALGCLVKDYF PEPVTVSWNS GALTSGVHTF PAVLQSSGLY SLSSVVTVPS SNFGTQTYTC NVDHKPSNTK VDKTVERKCC VECPPCPAPP VAGPSVFLFP PKPKDTLMIS RTPEVTCVVV DVSHEDPEVQ FNWYVDGVEV HNAKTKPREE QFNSTFRVVS VLTVVHQDWL NGKEYKCKVS NKGLPAPIEK TISKTKGQPR EPQVYTLPPS REEMTKNQVS LTCLVKGFYP SDISVEWESN GQPENNYKTT PPMLDSDGSF FLYSKLTVDK SRWQQGNVFS CSVMHEALHN HYTQKSLSLS PGK (Light chain) QIVLIQSPPI MSASPGEKVT LTCSASSSVS SRYLYWYQQK PGSSPKLWIY GTSNLASGVP ARFSGSGSGT SFSLTISSME AEDAASYFCH QWSSFPFTFG SGTKLEIKRT VAAPSVFIFP PSDEQLKSGT ASVVCLLNNF YPREAKVQWK VDNALQSGNS QESVTEQDSK DSTYSLSSTL TLSKADYEKH KVYACEVTHQ GLSSPVTKSF NRGEC (Disulfide bridge: H22-H96, H131-L215, H144-H200, H219-H'219, H220-H'220, H223-H'223, H226-H'226, H257-H317, H363-H421, H'22-H'96, H'131-L'215, H'144-H'200, H'257-H'317, H'363-H'421, L23-L89, L135-L195, L'23-L'89, L'135-L'195)

Efficacy:
Antidote (methamphetamine)

Targets:
Methamphetamine

Comment:
Treatment of methamphetamine abuse and addiction

Cross-references:
CAS: 2609642-90-0
PubChem: 497621145
